# sigH regulon

Organism: Bacillus subtilis 168
Source: SubtiWiki

RNA polymerase sigma factor SigH

Activated targets (48):
Operon rapF-phrF
  - rapF (BSU_37460), response regulator aspartate phosphatase: sigma factor
  - phrF (BSU_37470), phosphatase (RapF) regulator: sigma factor
- spo0A (BSU_24220), phosphorelay response regulator: sigma factor
- hbs (BSU_22790), non-specific DNA-binding protein Hbsu: sigma factor
- phrE (BSU_25840), phosphatase (RapE) regulator: sigma factor
- sigA (BSU_25200), RNA polymerase major sigma factor SigA: sigma factor
Operon mreB-mreC-mreD-minC-minD
  - mreB (BSU_28030), cell shape-determining protein: sigma factor
  - mreC (BSU_28020), cell shape-determining protein: sigma factor
  - mreD (BSU_28010), cell shape-determining protein: sigma factor
  - minC (BSU_28000), cell-division inhibitor: sigma factor
  - minD (BSU_27990), cell division inhibitor: sigma factor
- citG (BSU_33040), fumarate hydratase: sigma factor
Operon rapI-phrI
  - rapI (BSU_05010), response regulator aspartate phosphatase: sigma factor
  - phrI (BSU_05020), phosphatase (RapI) regulator: sigma factor
Operon rapC-phrC
  - rapC (BSU_03770), response regulator aspartate phosphatase: sigma factor
  - phrC (BSU_03780), phosphatase (RapC) regulator / competence and sporulation stimulating factor (CSF): sigma factor
- cwlS (BSU_19410), D,L-endopeptidase, peptidoglycan hydrolase: sigma factor
- spo0F (BSU_37130), phosphotransferase of the sporulation initiation phosphorelay: sigma factor
- abn2 (BSU_39330), endo-1,5-alpha-L-arabinosidase: sigma factor
Operon facZ-ytxH-brxC
  - facZ (BSU_29780), coordinator of Z-rings: sigma factor
  - ytxH (BSU_29770), unknown: sigma factor
  - brxC (BSU_29760), monothiol bacilliredoxin: sigma factor
Operon rapK-phrK
  - rapK (BSU_18910), response regulator aspartate phosphatase: sigma factor
  - phrK (BSU_18920), phosphatase (RapK) regulator: sigma factor
- spoVG (BSU_00490), negative effector of asymetric septation: sigma factor
Operon spoIIAA-spoIIAB-sigF
  - spoIIAA (BSU_23470), anti-anti-SigF: sigma factor
  - spoIIAB (BSU_23460), anti-sigma factor, protein serine kinase: sigma factor
  - sigF (BSU_23450), RNA polymerase forespore-specific (early) sigma factor SigF: sigma factor
- spo0M (BSU_08760), unknown: sigma factor
Operon ureA-ureB-ureC
  - ureA (BSU_36660), urease (gamma subunit): sigma factor
  - ureB (BSU_36650), urease (beta subunit): sigma factor
  - ureC (BSU_36640), urease (alpha subunit): sigma factor
- hpf (BSU_35310), ribosome hibernation promoting factor: sigma factor
Operon ftsA-ftsZ
  - ftsA (BSU_15280), cell division protein, member of the divisome: sigma factor
  - ftsZ (BSU_15290), cell-division initiation protein (septum formation), member of the divisome: sigma factor
- spoVS (BSU_16980), unknown: sigma factor
Operon yisK-yisL
  - yisK (BSU_10750), oxaloacetate enol-keto tautomerase, modulator of Mbl activity: sigma factor
  - yisL (BSU_10760), unknown: sigma factor
Operon rapG-phrG
  - rapG (BSU_40300), response regulator aspartate phosphatase: sigma factor
  - phrG (BSU_40310), phosphatase (RapG) regulator: sigma factor
- vpr (BSU_38090), minor extracellular serine protease: sigma factor
- kinA (BSU_13990), two-component sensor kinase: sigma factor
- racA (BSU_37030), cell division protein: sigma factor
- lytE (BSU_09420), cell wall hydrolase (major autolysin),endopeptidase-type autolysin: sigma factor
Operon yqxD-dnaG-sigA
  - yqxD (BSU_25230), unknown: sigma factor
  - dnaG (BSU_25210), DNA primase: sigma factor
Operon galM-dacC
  - galM (BSU_18360), aldose-1-epimerase (mutarotase): sigma factor
  - dacC (BSU_18350), penicillin-binding protein 4A, D-alanyl-D-alanine carboxypeptidase: sigma factor

Regulator gene: RNA polymerase sigma-30 factor (sigma(H))
Function: transcription of early stationary phase genes (sporulation, competence)
Locus: BSU_00980
